Type: synthetic organic

Targets:
- mGlu5 receptor [Grm5] (allosteric modulator, negative; pKi 7.8; rat; PMID 15482908)
- mGlu5 receptor [GRM5] (allosteric modulator, negative; pIC50 8.4; human; PMID 15482908)

Ligand: compound 8 [PMID: 15482908]